Ortholog: carbonic anhydrase
KEGG ortholog K28956
EC: 4.2.1.1

[Reactions catalysed]
* HCO3- + H+ <=> CO2 + H2O (R10092)

[Pathways]
* Nitrogen metabolism (map00910)
* Metabolic pathways (map01100)

[Genes in model organisms]
* Bacillus subtilis subsp. subtilis 168: ytoA
